Organism: Homo sapiens

Regulation collected from pathway and interaction resources:
MYC (Myc proto-oncogene protein) activates [this gene product] [SPIKE; PMID 17093053]
FOXP3 (Forkhead box protein P3) regulates transcription of [this gene product] [HTRIdb; PMID 20554955]
hsa-miR-125b targets the mRNA of [this gene product] [miRTarBase; PMID 24098452]
hsa-miR-31 targets the mRNA of [this gene product] [miRecords; PMID 20980827]
hsa-miR-31* targets the mRNA of [this gene product] [miRecords; PMID 20980827]
hsa-miR-98 targets the mRNA of [this gene product] [miRTarBase; PMID 23188821]

Intercellular roles and location: intracellular

Target: CCNJ
Identifier: Q5T5M9
Protein name: Cyclin-J